Protein lipoylation via endogenous pathway in Histophilus somni (strain 129Pt) (Haemophilus somnus)

Class: Protein modification

Sub-pathway: protein N(6)-(lipoyl)lysine from octanoyl-[acyl-carrier-protein]
Step 1 of 2: Octanoyltransferase, gene lipB (HS_0316), UniProt Q0I1H7, EC 2.3.1.181
  octanoyl-[ACP] + L-lysyl-[protein] = N(6)-octanoyl-L-lysyl-[protein] + holo-[ACP] + H(+) [RHEA:17665]
  Location: Cytoplasm
  Evidence for the pathway: by sequence model
Step 2 of 2: Lipoyl synthase, gene lipA (HS_0315), UniProt Q0I1H8, EC 2.8.1.8
  [[Fe-S] cluster scaffold protein carrying a second [4Fe-4S](2+) cluster] + N(6)-octanoyl-L-lysyl-[protein] + 2 oxidized [2Fe-2S]-[ferredoxin] + 2 S-adenosyl-L-methionine + 4 H(+) = [[Fe-S] cluster scaffold protein] + N(6)-[(R)-dihydrolipoyl]-L-lysyl-[protein] + 4 Fe(3+) + 2 hydrogen sulfide + 2 5'-deoxyadenosine + 2 L-methionine + 2 reduced [2Fe-2S]-[ferredoxin] [RHEA:16585]
  Cofactors: [4Fe-4S] cluster
  Location: Cytoplasm
  Evidence for the pathway: by sequence model
